Organism: Mus musculus
Source: miRTarBase
Content: experimentally tested microRNA to target interactions; genes are those of the organism named

Weak evidence from HITS-CLIP聽, PMID 24038734 (1):
Zfp106

microRNA: hsa-miR-4635
